Organism: Rhodopseudomonas palustris (strain TIE-1)

Sub-pathway: L-leucine from 3-methyl-2-oxobutanoate
Step 1 of 4: 2-isopropylmalate synthase, gene leuA (Rpal_2259), UniProt B3QCX5, EC 2.3.3.13
  3-methyl-2-oxobutanoate + acetyl-CoA + H2O = (2S)-2-isopropylmalate + CoA + H(+) [RHEA:21524]
  Cofactors: Mn(2+)
  Location: Cytoplasm
  Evidence for the pathway: by sequence model
Step 2 of 4: 3-isopropylmalate dehydratase large subunit, gene leuC (Rpal_0240), UniProt B3Q851, EC 4.2.1.33
  (2R,3S)-3-isopropylmalate = (2S)-2-isopropylmalate [RHEA:32287]
  Cofactors: [4Fe-4S] cluster
  Evidence for the pathway: by sequence model
Step 2 of 4: 3-isopropylmalate dehydratase small subunit, gene leuD (Rpal_0234), UniProt B3Q845, EC 4.2.1.33
  (2R,3S)-3-isopropylmalate = (2S)-2-isopropylmalate [RHEA:32287]
  Function: Catalyzes the isomerization between 2-isopropylmalate and 3-isopropylmalate, via the formation of 2-isopropylmaleate.
  Evidence for the pathway: by sequence model

Pathway: L-leucine biosynthesis (amino-acid biosynthesis) in Rhodopseudomonas palustris (strain TIE-1).
